2-Naphthoic acid (cpd09804) in ModelSEED biochemistry

formula C11H7O2, charge -1, mass 171.0; SMILES O=C([O-])c1ccc2ccccc2c1; InChIKey UOBYKYZJUGYBDK-UHFFFAOYSA-M

Synonyms: 2-Naphthalenecarboxylic acid; 2-naphthoate; beta-Naphthoic acid

KEGG C14101; MetaCyc CPD-15898

Formed in:
- 5,6,7,8-Tetrahydro-2-naphthoic acid => 4 H+ + 2-Naphthoic acid (rxn04707)
- H2O + NAD + 2-Naphthaldehyde => NADH + 2 H+ + 2-Naphthoic acid (rxn04737, EC 1.2.1.-)
- H2O + 2-Naphthoyl-CoA => CoA + H+ + 2-Naphthoic acid (rxn07671, EC 2.8.3.-)
Consumed in:
- 2-Naphthoic acid => 1-Hydroxy-2-naphthoate (rxn04711)
- O2 + FADH2 + 2-Naphthoic acid => H2O + FAD + 1-Hydroxy-2-naphthoate (rxn39782)
- ATP + CoA + 2-Naphthoic acid <=> PPi + AMP + 2-Naphthoyl-CoA (rxn46755)
- H2O + 2-Naphthoic acid => H2CO3 + Naphthalene (rxn47107)